Key genetic regulatory pathways in pulmonary hypertension (PH)
Advances in the pathogenesis and clinical management of pulmonary hypertension. Yi Yan, et al. Med Rev (2021). 2026 Mar 20;6(2). PMC13134700, F1

Key genetic regulatory pathways in pulmonary hypertension (PH). Genetic mechanisms in PH prominently feature two major regulatory axes: (1) disruption of the bone morphogenetic protein receptor Type 2 (BMPR2) signaling pathway, characterized by impaired ligand–receptor signaling and downstream transcriptional control, leading to endothelial dysfunction, smooth muscle cell proliferation, and maladaptive right ventricular remodeling. (2) Dysregulation of SOX17 and related angiogenic pathways, in which reduced endothelial regulatory capacity and angiogenic gene defects promote mitochondrial dysfunction, aberrant vascular cell proliferation or apoptosis, and progressive vascular remodeling

Text mining of the figure suggests these Homo sapiens genes: BMPR2, TWIST1, GATA6, SMURF1, GDF2, SOX17, HGF, E2F1, KDR, EIF2AK4, FOXF1
